PDF: innate immunity interactions
Curated in InnateDB. Organism: Homo sapiens.

- ZPBP2 interacts with PDF (physical association). anti tag coimmunoprecipitation, epithelial cell, embryonic kidney cell line, PMID 26186194